# 3-hydroxy-3-methylglutaryl-coenzyme A reductase (gene HMGCR, UniProt P04035, HMDBP00910, locus 5q13.3-q14); also called HMG-CoA reductase

Organism: Homo sapiens
Type: enzyme
EC: 1.1.1.34
Location: Endoplasmic reticulum membrane; Multi-pass membrane protein; Multi-pass membrane protein; Peroxisome membrane
General function: Involved in hydroxymethylglutaryl-CoA reductase (NADPH) activity
Specific function: Transmembrane glycoprotein that is the rate-limiting enzyme in cholesterol biosynthesis as well as in the biosynthesis of nonsterol isoprenoids that are essential for normal cell function including ubiquinone and geranylgeranyl proteins.
Domains: HMG-CoA_red (PF00368)

## Reactions
reaction R02082 (experimental data)

## Associated metabolites
Mevalonic acid; 3-Hydroxy-3-methylglutaryl-CoA; NADP; NADPH; Coenzyme A; Pravastatin; Simvastatin; Atorvastatin; Lovastatin (PMID 12172803, 12204108, 12214063, 12369143, 12405293, 11752352, 19249983, 12082550); 6-Hydroxyfluvastatin (PMID 11752352, 19249983); Rosuvastatin (PMID 16128575, 12539816, 11752352, 11772327, 11501230, 12773150, 11256847, 12481202); Hydrogen Ion; HMG-CoA

## Pathways
(R)-mevalonate biosynthesis; Alendronate Action Pathway (SMP00095); Atorvastatin Action Pathway (SMP00131); Bile secretion (map04976); Cerivastatin Action Pathway (SMP00111); CHILD Syndrome (SMP00387); Cholesteryl ester storage disease (SMP00508); Chondrodysplasia Punctata II, X Linked Dominant (CDPX2) (SMP00388); Desmosterolosis (SMP00386); Fluvastatin Action Pathway (SMP00119); Hyper-IgD syndrome (SMP00509); Hypercholesterolemia (SMP00209); Ibandronate Action Pathway (SMP00079); Lovastatin Action Pathway (SMP00099); Lysosomal Acid Lipase Deficiency (Wolman Disease) (SMP00319); Mevalonic aciduria (SMP00510); Pamidronate Action Pathway (SMP00117); Pravastatin Action Pathway (SMP00089); Risedronate Action Pathway (SMP00112); Rosuvastatin Action Pathway (SMP00092); Simvastatin Action Pathway (SMP00082); Smith-Lemli-Opitz Syndrome (SLOS) (SMP00389); Steroid Biosynthesis (SMP00023); Terpenoid backbone biosynthesis (map00900); Wolman disease (SMP00511); Zoledronate Action Pathway (SMP00107)

## Gene Ontology
Biological process: response to nutrient; protein tetramerization; cellular lipid metabolic process; coenzyme A metabolic process; aging; negative regulation of MAP kinase activity; visual learning; cholesterol biosynthetic process; isoprenoid biosynthetic process; embryo development; positive regulation of skeletal muscle tissue development
Cellular component: integral to membrane; endoplasmic reticulum membrane; peroxisomal membrane
Component: cell part; membrane; membrane part; organelle membrane; intrinsic to membrane; integral to membrane; endoplasmic reticulum membrane
Function: binding; nucleotide binding; catalytic activity; cofactor binding; oxidoreductase activity; nadp or nadph binding; coenzyme binding; oxidoreductase activity, acting on ch-oh group of donors; oxidoreductase activity, acting on the ch-oh group of donors, nad or nadp as acceptor; hydroxymethylglutaryl-coa reductase (nadph) activity
Molecular function: NADPH binding; hydroxymethylglutaryl-CoA reductase (NADPH) activity; hydroxymethylglutaryl-CoA reductase activity
Process: metabolic process; primary metabolic process; cellular metabolic process; oxidation reduction; lipid metabolic process; cellular lipid metabolic process; isoprenoid metabolic process; isoprenoid biosynthetic process; cofactor metabolic process; coenzyme metabolic process; coenzyme a metabolic process

## References
PMID 15489334, PMID 10391209, PMID 2991281, PMID 10698924, PMID 11349148